Data on one enzyme class from the literature (BRENDA) (part 4 of 4)

Molecular weight:
- 49200 Da (calculated from amino acid sequence); Homo sapiens [Morrison 2002]
- 50000 Da (x * 50000, isoform IP6K1, SDS-PAGE); Mus musculus [Jadav 2013]
- 50000 Da (x * 50000, isoform InsP6K2, SDS-PAGE); Homo sapiens [Nagata 2011]
- 54000 Da (1 * 54000, SDS-PAGE); Rattus norvegicus [Voglmaier 1996]
- 55000 Da (x * 55000, SDS-PAGE); Mus musculus [Ghosh 2013, Jadav 2016]
- 57000 Da (SDS-PAGE); Xenopus sp. [Schell 1999]
- 60000 Da (gel filtration); Rattus norvegicus [Voglmaier 1996]

pH optimum:
- 6.8; Rattus norvegicus [Voglmaier 1996]
- 7 (assay at); Entamoeba histolytica [Wang 2014b]
- 7-7.5 (assay at); Homo sapiens [Wang 2014a]
- 7.4 (assay at); Mus musculus [Bhandari 2008]
- 7.5 (assay at); Mus musculus [Rao 2014]

Temperature optimum:
- 37 °C (assay at); Mus musculus, Homo sapiens, Entamoeba histolytica [Bhandari 2008, Wang 2014a, Wang 2014b]

Storage:
- -70°C, 20% glycerol, optimal stability; Rattus norvegicus [Voglmaier 1996]
- 4°C, 7 days, 50% loss of activity; Rattus norvegicus [Voglmaier 1996]

Crystal structure:
- N-terminally truncated enzyme mutant, residues 41-366, hanging drop vapor diffusion against a well buffer of 12% w/v PEG 3350, 20 mM MgCl2, 0.1 M HEPES, pH 7.0, 0,1 mM AMP-PNP, and 2 mM CdCl2 at 4°C, 3 days, 4°C, X-ray diffraction structure determination and analysis; Homo sapiens [Wang 2014a]
- purified recombinant MBP-tagged EhIP6KA residues 32-270, several crystal complexes of the IP6K including those that contain either large (Ins(1,3,4,5,6)P5 /InsP6) or small (Ins(1,4,5)P3) substrates, hanging drop vapor diffusion, 60 mg/ml protein in solution is mixed with reservoir solution containing 12% w/v PEG 3350, 50 mM NaH2PO4, pH 5.5 at 18°C, or by hanging drop vapor diffusion for one week against a well buffer containing 8% w/v PEG 3350, 100 mM Na3citrate, pH 5.2 at 25°C, followed by dilution microseeding for two weeks with a well buffer of 8% w/v PEG 3350, 100 mM Na3citrate, pH 5.2, and 8% ethylene glycol at 25°C, soaking of crystals in 22% w/v PEG 3350, 10 mM MgCl2, 10 mM ATP, 0.1 M sodium acetate, pH 5.2, and 20 mM InsP6, 10 mM Ins(1,3,4,5,6)P5 or 10 mM Ins(1,4,5)P3 for 3 days, X-ray diffraction structure determination and analysis, molecular replacement using MBP (1ez9) and IP3K (1w2c) as search models; Entamoeba histolytica [Wang 2014b]

Cloning:
- expressed in Escherichia coli BL21 cells; Mus musculus [Chakraborty 2014]
- expressed in Escherichia coli BL21(DE3) cells; Homo sapiens [Weaver 2013]
- expressed in NIH-OVCAR-3 cells; Homo sapiens [Morrison 2007]
- expression in Drosophila melanogaster; Homo sapiens [Nair 2018]
- expression in Escherichia coli; Homo sapiens, Xenopus sp. [Saiardi 2001, Schell 1999]
- expression in Escherichia coli and HEK-293T cells, additionally wild-type IHPK2 and the NLS mutant is cloned into the pCXN2 mammalian expression vector and electroporated into NIH-OVCAR-3 cells; Homo sapiens [Morrison 2005]
- expression in Escherichia coli, NIH-OVCAR-3 and Hey ovarian carcinoma cells, IP6K2 mRNA is not induced in NIH-OVCAR-3 cells following treatment with interferon-beta or gamma-irradiation, both gamma-irradiation and interferon-beta induce IP6K2 protein via a post-translational mechanism; Homo sapiens [Morrison 2002]
- expression in HeLa cells, PC12 cells, Jurkat T cells, OVCAR-3 cells, HL-60 cells and HEK-293 cells; Homo sapiens [Nagata 2005]
- expression of the wild-type enzyme in Saccharomyces cerevisiae mutant strains, overexpression of the GST-tagged or Myc-tagged enzyme in HEK-293, HeLa, and HCT116 cells, expression of wild-type and mutant enzymes in HEK-293 cells; Mus musculus [Chakraborty 2008]
- gene Ihpk1, located on chromosome 9, has 6 exons, of which exon 1 is exclusively noncoding, the start codon is located in exon 2, and the stop codon is located in exon 6, DNA and amino acid sequence determination and analysis. Expressionin MEF cell lines; Mus musculus [Bhandari 2008]
- gene IMPKb; Arabidopsis thaliana [Zhan 2015]
- gene IP6K1; Mus musculus, Homo sapiens [Chanduri 2016, Ghosh 2013]
- gene Ip6k1, expression of murine IP6K1 rescues yeast kcs1DELTA inositol auxotrophy. Nuclear recombinant expression of GFP-tagged wild type IP6K1 in IP6K1 knockout cells; Mus musculus [Yu 2016]
- gene ip6k1, quantitative real-time PCr enzyme expression analysis; Mus musculus [Niger 2013]
- gene IP6K1, recombinant coexpression of GST-tagged wild-type and mutant enzymes with Myc-tagged PLIN1 in HEK-293 cells, recombinant expression of Myc-tagged enzyme; Mus musculus [Ghoshal 2016]
- gene IP6K1, recombinant expression of GST-tagged enzyme in Escherichia coli strain BL21(DE3), coexpression of IP6K1 prevents enhancement of ubiquitylation by the expression of DDB1/Cul4A in HEK293 cells. IP6K1 expression of shRNA-resistant mouse IP6K1 in IP6K1 knockdown cells, overexpression of TAP-IP6K1 in HEK-293 cells; Mus musculus [Rao 2014]
- gene ip6k2, quantitative real-time PCr enzyme expression analysis; Mus musculus [Niger 2013]
- gene ip6k3, quantitative real-time PCr enzyme expression analysis; Mus musculus [Niger 2013]
- gene IPMKa,; Arabidopsis thaliana [Zhan 2015]
- gene vip1, phylogenetic analysis, AtVip1 restores InsP7 synthesis in a Saccharomyces cerevisiae kcs1 mutant; Arabidopsis thaliana [Desai 2014]
- gene vip2, phylogenetic analysis, AtVip2 restores InsP7 synthesis in a Saccharomyces cerevisiae kcs1 mutant; Arabidopsis thaliana [Desai 2014]
- GST fusion protein is transfected into HEK293T cells; Homo sapiens, Mus musculus [Saiardi 1999]
- overexpression of wild-type and inactive mutant IHPK2 in ovarian carcinoma cell lines; Mus musculus [Morrison 2007]
- recombinant co-overexpression of InsP6K2 and C-terminal residues 219-414 of TDP-43 from InsP6K2-pDsRed tag and TDP219-pEGFP tag plasmids in SHSY-5Y cells. Transfection of SHSY-5Y cells with a plasmid encoding a catalytically inactive, dominant-negative InsP6K2 (K2 K/A). HSP90 protein expression is reduced in the cytoplasmic fraction of TDP219- and InsP6K2-transfected cells. HSP90 expression is also significantly reduced in cells doubly transfected with TDP219M and InsP6K2 compared with control cells; Homo sapiens [Nagata 2016]
- recombinant expression of MBP-tagged EhIP6KA residues 32-270; Entamoeba histolytica [Wang 2014b]
- recombinant expression of wild-type and mutant enzymes; Homo sapiens [Wang 2014a]
- recombinant expression of wild-type and mutant enzymes with a Flag-tag beta-adducin tail and MARCKS domain tagged to it, or tagged with actin-binding domain (1-275 aa), repeat domain (303-525 aa), and PH domain (2197-2307 aa) of beta2-spectrin. Tag cleavage by prescission protease; Mus musculus [Fu 2015]

Purification:
- glutathione Sepharose column chromatography, and gel filtration; Mus musculus [Chakraborty 2014]
- GSTrap HP column chromatography; Homo sapiens [Weaver 2013]
- recombinant wild-type and truncated mutant enzymes; Homo sapiens [Wang 2014a]

Renaturation:
- dialysis against renaturing buffer (25% sucrose, 0.1% Tween 40, 84 mM HEPES pH 7.5) after elution with denaturing buffer containing 150 mM imidazole; Xenopus sp. [Schell 1999]

Application:
- medicine (enzyme IP6K1 is a target in obesity and type-2 diabetes); Mus musculus [Ghoshal 2016]
- medicine (selectively blocking HSP90-IP6K2 binding could provide effective and safer modes of chemotherapy to block apoptosis); Mus musculus [Chakraborty 2008]
- medicine (transition variant R837H segregates with DFNB100-associated hearing loss); Homo sapiens [Yousaf 2018]

Enzyme: EC 2.7.4.21: inositol-hexakisphosphate kinase.
Names used:
- IP6K1 belongs to the family of inositol hexakisphosphate kinases; Mus musculus [Bhandari 2008]
- cf. EC 2.7.4.24; Homo sapiens [Wang 2014a]
- AtIPK2alpha; Arabidopsis thaliana [Zhan 2015]
- AtIpk2beta; Arabidopsis thaliana [Zhan 2015]
- AtVip1; Arabidopsis thaliana [Desai 2014]
- AtVip2; Arabidopsis thaliana [Desai 2014]
- diphosphoinositol pentakisphosphate kinase 2; Homo sapiens [Weaver 2013]
- EhIP6KA; Entamoeba histolytica [Wang 2014b]
- IHPK2; Homo sapiens, Mus musculus [Morrison 2005, Morrison 2007]
- inositol hexakisphosphate 5-kinase; Homo sapiens [Wang 2014a]
- inositol hexakisphosphate kinase; Xenopus sp., Rattus norvegicus, Mus musculus [Schell 1999, Azevedo 2011, Zhang 2014]
- inositol hexakisphosphate kinase 1; Mus musculus, Homo sapiens, Dictyostelium discoideum [Bhandari 2008, Prasad 2011, Chanduri 2016, Ghosh 2013, Jadav 2016, Yu 2016, Niger 2013, Rajasekaran 2018, Wormald 2017, Fu 2017]
- inositol hexakisphosphate kinase 1 (isoform); Mus musculus [Jadav 2013]
- inositol hexakisphosphate kinase 2; Homo sapiens, Mus musculus [Morrison 2005, Morrison 2002, Morrison 2007, Niger 2013, Nagata 2020]
- inositol hexakisphosphate kinase 3; Mus musculus, Homo sapiens [Niger 2013, Rojas 2019, Moritoh 2016]
- inositol hexakisphosphate kinase type 2; Homo sapiens [Nagata 2011, Nagata 2016]
- inositol hexakisphosphate kinase-1; Mus musculus [Chakraborty 2014, Ghoshal 2016, Rao 2014, Kim 2020]
- inositol hexakisphosphate kinase-2; Homo sapiens, Mus musculus, Danio rerio [Nagata 2005, Chakraborty 2008, Sarmah 2010, Koldobskiy 2010, Nagpal 2018]
- inositol hexakisphosphate kinase-3; Mus musculus [Fu 2015]
- inositol polyphosphate kinase; Arabidopsis thaliana [Zhan 2015]
- InsP6 kinase; Arabidopsis thaliana [Desai 2014]
- InsP6-kinase; Homo sapiens, Rattus norvegicus [Wundenberg 2014]
- InsP6K1; Mus musculus, Homo sapiens [Prasad 2011]
- InsP6K2; Homo sapiens [Nagata 2005, Nagata 2011, Nagata 2016]
- IP6 kinase 1; Mus musculus [Ghosh 2013]
- IP6K; Rattus norvegicus, Mus musculus, Homo sapiens, Entamoeba histolytica, Arabidopsis thaliana [Azevedo 2011, Zhang 2014, Wundenberg 2014, Wang 2014a, Wang 2014b, Desai 2014]
- IP6K1; Mus musculus, Dictyostelium discoideum, Homo sapiens [Bhandari 2008, Chakraborty 2014, Chanduri 2016, Ghosh 2013, Jadav 2016, Ghoshal 2016, Yu 2016, Niger 2013, Rao 2014, Rajasekaran 2018, Wilson 2019, Kim 2020, Fu 2017, Chin 2020]
- IP6K1 (isoform); Rattus norvegicus, Mus musculus [Azevedo 2011, Jadav 2013]
- IP6K2; Homo sapiens, Mus musculus, Danio rerio [Morrison 2002, Chakraborty 2008, Sarmah 2010, Koldobskiy 2010, Wang 2014a, Niger 2013, Wilson 2019, Nagpal 2018]
- IP6K2 (isoform); Rattus norvegicus [Azevedo 2011]
- IP6K3; Mus musculus, Homo sapiens [Niger 2013, Fu 2015, Rojas 2019, Moritoh 2016]
- IP6K3 (isoform); Rattus norvegicus [Azevedo 2011]
- Ipk2; Arabidopsis thaliana [Zhan 2015]
- IPMK; Arabidopsis thaliana [Zhan 2015]
- Kcs1; Saccharomyces cerevisiae [Ye 2013]
- Pi uptake stimulator; Xenopus sp. [Schell 1999]
- PiUS; Xenopus sp. [Schell 1999]
- PPIP5K1; Homo sapiens [Nair 2018, Gu 2017]
- PPIP5K2; Homo sapiens [Gu 2017, Yousaf 2018]
- PPIP5K2 (isoform); Homo sapiens [Weaver 2013]
- RID-2 (RID-2, regulator of interferon-induced death, is identical to inositol hexakisphosphate kinase 2, IP6K2); Homo sapiens [Morrison 2001]

References:
[Saiardi 1999] Saiardi, A.; Erdjument-Bromage, H.; Snowman, A.M.; Tempst, P.; Snyder, S.H. Synthesis of diphosphoinositol pentakisphosphate by a newly identified family of higher inositol polyphosphate kinases (1999), Curr. Biol., 9, 1323-1326.
[Voglmaier 1996] Voglmaier, S.M.; Bembenek, M.E.; Kaplin, A.I.; Dorman, G.; Olszewski, J.D.; Prestwich, G.D.; Snyder, S.H. Purified inositol hexakisphosphate kinase is an ATP synthase: diphosphoinositol pentakisphosphate as a high-energy phosphate donor (1996), Proc. Natl. Acad. Sci. USA, 93, 4305-4310.
[Morrison 2001] Morrison, B.H.; Bauer, J.A.; Kalvakolanu, D.V.; Lindner, D.J. Inositol hexakisphosphate kinase 2 mediates growth suppressive and apoptotic effects of interferon-beta in ovarian carcinoma cells (2001), J. Biol. Chem., 276, 24965-24970.
[Saiardi 2001] Saiardi, A.; Nagata, E.; Luo, H.R.; Snowman, A.M.; Snyder, S.H. Identification and characterization of a novel inositol hexakisphosphate kinase (2001), J. Biol. Chem., 276, 39179-39185.
[Morrison 2005] Morrison, B.H.; Tang, Z.; Jacobs, B.S.; Bauer, J.A.; Lindner, D.J. Apo2L/TRAIL induction and nuclear translocation of inositol hexakisphosphate kinase 2 during IFN-beta-induced apoptosis in ovarian carcinoma (2005), Biochem. J., 385, 595-603.
[Schell 1999] Schell, M.J.; Letcher, A.J.; Brearley, C.A.; Biber, J.; Murer, H.; Irvine, R.F. PiUS (Pi uptake stimulator) is an inositol hexakisphosphate kinase (1999), FEBS Lett., 461, 169-172.
[Nagata 2005] Nagata, E.; Luo, H.R.; Saiardi, A.; Bae, B.I.; Suzuki, N.; Snyder, S.H. Inositol hexakisphosphate kinase-2, a physiologic mediator of cell death (2005), J. Biol. Chem., 280, 1634-1640.
[Morrison 2002] Morrison, B.H.; Bauer, J.A.; Hu, J.; Grane, R.W.; Ozdemir, A.M.; Chawla-Sarkar, M.; Gong, B.; Almasan, A.; Kalvakolanu, D.V.; Lindner, D.J. Inositol hexakisphosphate kinase 2 sensitizes ovarian carcinoma cells to multiple cancer therapeutics (2002), Oncogene, 21, 1882-1889.
[Morrison 2007] Morrison, B.H.; Bauer, J.A.; Lupica, J.A.; Tang, Z.; Schmidt, H.; DiDonato, J.A.; Lindner, D.J. Effect of inositol hexakisphosphate kinase 2 on transforming growth factor beta-activated kinase 1 and NF-kappaB activation (2007), J. Biol. Chem., 282, 15349-15356.
[Chakraborty 2008] Chakraborty, A.; Koldobskiy, M.A.; Sixt, K.M.; Juluri, K.M.; Mustafa, A.K.; Snowman, A.M.; van Rossum, D.B.; Patterson, R.L.; Snyder, S.H. HSP90 regulates cell survival via inositol hexakisphosphate kinase-2 (2008), Proc. Natl. Acad. Sci. USA, 105, 1134-1139.
[Bhandari 2008] Bhandari, R.; Juluri, K.R.; Resnick, A.C.; Snyder, S.H. Gene deletion of inositol hexakisphosphate kinase 1 reveals inositol pyrophosphate regulation of insulin secretion, growth, and spermiogenesis (2008), Proc. Natl. Acad. Sci. USA, 105, 2349-2353.
[Azevedo 2011] Azevedo, C.; Szijgyarto, Z.; Saiardi, A. The signaling role of inositol hexakisphosphate kinases (IP6Ks) (2011), Adv. Enzyme Regul., 51, 74-82.
[Weaver 2013] Weaver, J.D.; Wang, H.; Shears, S.B. The kinetic properties of a human PPIP5K reveal that its kinase activities are protected against the consequences of a deteriorating cellular bioenergetic environment (2013), Biosci. Rep., 33, e00022.
[Nagata 2011] Nagata, E.; Saiardi, A.; Tsukamoto, H.; Okada, Y.; Itoh, Y.; Satoh, T.; Itoh, J.; Margolis, R.L.; Takizawa, S.; Sawa, A.; Takagi, S. Inositol hexakisphosphate kinases induce cell death in Huntington disease (2011), J. Biol. Chem., 286, 26680-26686.
[Jadav 2013] Jadav, R.S.; Chanduri, M.V.; Sengupta, S.; Bhandari, R. Inositol pyrophosphate synthesis by inositol hexakisphosphate kinase 1 is required for homologous recombination repair (2013), J. Biol. Chem., 288, 3312-3321.
[Chakraborty 2014] Chakraborty, A.; Latapy, C.; Xu, J.; Snyder, S.H.; Beaulieu, J.M. Inositol hexakisphosphate kinase-1 regulates behavioral responses via GSK3 signaling pathways (2014), Mol. Psychiatry, 19, 284-293.
[Prasad 2011] Prasad, A.; Jia, Y.; Chakraborty, A.; Li, Y.; Jain, S.K.; Zhong, J.; Roy, S.G.; Loison, F.; Mondal, S.; Sakai, J.; Blanchard, C.; Snyder, S.H.; Luo, H.R. Inositol hexakisphosphate kinase 1 regulates neutrophil function in innate immunity by inhibiting phosphatidylinositol-(3,4,5)-trisphosphate signaling (2011), Nat. Immunol., 12, 752-760.
[Sarmah 2010] Sarmah, B.; Wente, S.R. Inositol hexakisphosphate kinase-2 acts as an effector of the vertebrate Hedgehog pathway (2010), Proc. Natl. Acad. Sci. USA, 107, 19921-19926.
[Koldobskiy 2010] Koldobskiy, M.A.; Chakraborty, A.; Werner, J.K.; Snowman, A.M.; Juluri, K.R.; Vandiver, M.S.; Kim, S.; Heletz, S.; Snyder, S.H. p53-mediated apoptosis requires inositol hexakisphosphate kinase-2 (2010), Proc. Natl. Acad. Sci. USA, 107, 20947-20951.
[Zhang 2014] Zhang, Z.; Liang, D.; Gao, X.; Zhao, C.; Qin, X.; Xu, Y.; Su, T.; Sun, D.; Li, W.; Wang, H.; Liu, B.; Cao, F. Selective inhibition of inositol hexakisphosphate kinases (IP6Ks) enhances mesenchymal stem cell engraftment and improves therapeutic efficacy for myocardial infarction (2014), Basic Res. Cardiol., 109, 417.
[Wundenberg 2014] Wundenberg, T.; Grabinski, N.; Lin, H.; Mayr, G.W. Discovery of InsP6-kinases as InsP6-dephosphorylating enzymes provides a new mechanism of cytosolic InsP6 degradation driven by the cellular ATP/ADP ratio (2014), Biochem. J., 462, 173-184.
[Chanduri 2016] Chanduri, M.; Rai, A.; Malla, A.B.; Wu, M.; Fiedler, D.; Mallik, R.; Bhandari, R. Inositol hexakisphosphate kinase 1 (IP6K1) activity is required for cytoplasmic dynein-driven transport (2016), Biochem. J., 473, 3031-3047.
[Ghosh 2013] Ghosh, S.; Shukla, D.; Suman, K.; Lakshmi, B.J.; Manorama, R.; Kumar, S.; Bhandari, R. Inositol hexakisphosphate kinase 1 maintains hemostasis in mice by regulating platelet polyphosphate levels (2013), Blood, 122, 1478-1486.
[Jadav 2016] Jadav, R.S.; Kumar, D.; Buwa, N.; Ganguli, S.; Thampatty, S.R.; Balasubramanian, N.; Bhandari, R. Deletion of inositol hexakisphosphate kinase 1 (IP6K1) reduces cell migration and invasion, conferring protection from aerodigestive tract carcinoma in mice (2016), Cell. Signal., 28, 1124-1136.
[Wang 2014a] Wang, H.; Godage, H.Y.; Riley, A.M.; Weaver, J.D.; Shears, S.B.; Potter, B.V. Synthetic inositol phosphate analogs reveal that PPIP5K2 has a surface-mounted substrate capture site that is a target for drug discovery (2014), Chem. Biol., 21, 689-699.
[Ghoshal 2016] Ghoshal, S.; Tyagi, R.; Zhu, Q.; Chakraborty, A. Inositol hexakisphosphate kinase-1 interacts with perilipin1 to modulate lipolysis (2016), Int. J. Biochem. Cell Biol., 78, 149-155.
[Ye 2013] Ye, C.; Bandara, W.M.; Greenberg, M.L. Regulation of inositol metabolism is fine-tuned by inositol pyrophosphates in Saccharomyces cerevisiae (2013), J. Biol. Chem., 288, 24898-24908.
[Yu 2016] Yu, W.; Ye, C.; Greenberg, M.L. Inositol hexakisphosphate kinase 1 (IP6K1) regulates inositol synthesis in mammalian cells (2016), J. Biol. Chem., 291, 10437-10444.
[Niger 2013] Niger, C.; Luciotti, M.A.; Buo, A.M.; Hebert, C.; Ma, V.; Stains, J.P. The regulation of runt-related transcription factor 2 by fibroblast growth factor-2 and connexin43 requires the inositol polyphosphate/protein kinase Cdelta cascade (2013), J. Bone Miner. Res., 28, 1468-1477.
[Fu 2015] Fu, C.; Xu, J.; Li, R.J.; Crawford, J.A.; Khan, A.B.; Ma, T.M.; Cha, J.Y.; Snowman, A.M.; Pletnikov, M.V.; Snyder, S.H. Inositol hexakisphosphate kinase-3 regulates the morphology and synapse formation of cerebellar Purkinje cells via spectrin/adducin (2015), J. Neurosci., 35, 11056-11067.
[Nagata 2016] Nagata, E.; Nonaka, T.; Moriya, Y.; Fujii, N.; Okada, Y.; Tsukamoto, H.; Itoh, J.; Okada, C.; Satoh, T.; Arai, T.; Hasegawa, M.; Takizawa, S. Inositol hexakisphosphate kinase 2 promotes cell death in cells with cytoplasmic TDP-43 aggregation (2016), Mol. Neurobiol., 53, 5377-5383.
[Wang 2014b] Wang, H.; DeRose, E.F.; London, R.E.; Shears, S.B. IP6K structure and the molecular determinants of catalytic specificity in an inositol phosphate kinase family (2014), Nat. Commun., 5, 4178.
[Desai 2014] Desai, M.; Rangarajan, P.; Donahue, J.L.; Williams, S.P.; Land, E.S.; Mandal, M.K.; Phillippy, B.Q.; Perera, I.Y.; Raboy, V.; Gillaspy, G.E. Two inositol hexakisphosphate kinases drive inositol pyrophosphate synthesis in plants (2014), Plant J., 80, 642-653.
[Zhan 2015] Zhan, H.; Zhong, Y.; Yang, Z.; Xia, H. Enzyme activities of Arabidopsis inositol polyphosphate kinases AtIPK2? and AtIPK2? are involved in pollen development, pollen tube guidance and embryogenesis. (2015), Plant J., 82, 758-771.
[Rao 2014] Rao, F.; Xu, J.; Khan, A.B.; Gadalla, M.M.; Cha, J.Y.; Xu, R.; Tyagi, R.; Dang, Y.; Chakraborty, A.; Snyder, S.H. Inositol hexakisphosphate kinase-1 mediates assembly/disassembly of the CRL4-signalosome complex to regulate DNA repair and cell death (2014), Proc. Natl. Acad. Sci. USA, 111, 16005-16010.
[Nair 2018] Nair, V.; Gu, C.; Janoshazi, A.; Jessen, H.; Wang, H.; Shears, S. Inositol pyrophosphate synthesis by diphosphoinositol pentakisphosphate kinase-1 is regulated by phosphatidylinositol(4,5)bisphosphate (2018), Biosci. Rep., 38, BSR20171549 .
[Rajasekaran 2018] Rajasekaran, S.S.; Kim, J.; Gaboardi, G.C.; Gromada, J.; Shears, S.B.; Dos Santos, K.T.; Nolasco, E.L.; Ferreira, S.S.; Illies, C.; Koehler, M.; Gu, C.; Ryu, S.H.; Martins, J.O.; Dare, E.; Barker, C.J.; Berggren, P.O. Inositol hexakisphosphate kinase 1 is a metabolic sensor in pancreatic beta-cells (2018), Cell. Signal., 46, 120-128 .
[Gu 2017] Gu, C.; Nguyen, H.N.; Hofer, A.; Jessen, H.J.; Dai, X.; Wang, H.; Shears, S.B. The significance of the bifunctional kinase/phosphatase activities of diphosphoinositol pentakisphosphate kinases (PPIP5Ks) for coupling inositol pyrophosphate cell signaling to cellular phosphate homeostasis (2017), J. Biol. Chem., 292, 4544-4555 .
[Wilson 2019] Wilson, M.S.; Jessen, H.J.; Saiardi, A. The inositol hexakisphosphate kinases IP6K1 and -2 regulate human cellular phosphate homeostasis, including XPR1-mediated phosphate export (2019), J. Biol. Chem., 294, 11597-11608 .
[Nagpal 2018] Nagpal, L.; Fu, C.; Snyder, S.H. Inositol hexakisphosphate kinase-2 in cerebellar granule cells regulates Purkinje cells and motor coordination via protein 4.1N (2018), J. Neurosci., 38, 7409-7419 .
[Nagata 2020] Nagata, E.; Fujii, N.; Kohara, S.; Okada, C.; Satoh, T.; Takekoshi, S.; Takao, M.; Mihara, B.; Takizawa, S. Inositol hexakisphosphate kinase 2 promotes cell death of anterior horn cells in the spinal cord of patients with myotrophic lateral sclerosis (2020), Mol. Biol. Rep., 47, 6479-6485 .
[Kim 2020] Kim, M.G.; Zhang, S.; Park, H.; Park, S.J.; Kim, S.; Chung, C. Inositol hexakisphosphate kinase-1 is a key mediator of prepulse inhibition and short-term fear memory (2020), Mol. Brain, 13, 72 .
[Yousaf 2018] Yousaf, R.; Gu, C.; Ahmed, Z.M.; Khan, S.N.; Friedman, T.B.; Riazuddin, S.; Shears, S.B.; Riazuddin, S. Mutations in diphosphoinositol-pentakisphosphate kinase PPIP5K2 are associated with hearing loss in human and mouse (2018), PLoS Genet., 14, e1007297 .
[Wormald 2017] Wormald, M.; Liao, G.; Kimos, M.; Barrow, J.; Wei, H. Development of a homogenous high-throughput assay for inositol hexakisphosphate kinase 1 activity (2017), PLoS ONE, 12, e0188852 .
[Fu 2017] Fu, C.; Xu, J.; Cheng, W.; Rojas, T.; Chin, A.C.; Snowman, A.M.; Harraz, M.M.; Snyder, S.H. Neuronal migration is mediated by inositol hexakisphosphate kinase 1 via alpha-actinin and focal adhesion kinase (2017), Proc. Natl. Acad. Sci. USA, 114, 2036-2041 .
[Rojas 2019] Rojas, T.; Cheng, W.; Gao, Z.; Liu, X.; Wang, Y.; Malla, A.P.; Chin, A.C.; Romer, L.H.; Snyder, S.H.; Fu, C. Inositol hexakisphosphate kinase 3 promotes focal adhesion turnover via interactions with dynein intermediate chain 2 (2019), Proc. Natl. Acad. Sci. USA, 116, 3278-3287 .
[Chin 2020] Chin, A.; Gao, Z.; Riley, A.; Furkert, D.; Wittwer, C.; Dutta, A.; Rojas, T.; Semenza, E.; Felder, R.; Pluznick, J.; Jessen, H.; Fiedler, D.; Potter, B.; Snyder, S.; Fu, C. The inositol pyrophosphate 5-InsP7drives sodium-potassium pump degradation by relieving an autoinhibitory domain of PI3K p85alpha (2020), Sci. Adv., 6, eabb8542 .
[Moritoh 2016] Moritoh, Y.; Oka, M.; Yasuhara, Y.; Hozumi, H.; Iwachidow, K.; Fuse, H.; Tozawa, R. Inositol hexakisphosphate kinase 3 regulates metabolism and lifespan in mice (2016), Sci. Rep., 6, 32072 .